EC 4.6.1.1: adenylate cyclase (BRENDA) (part 21 of 25)
Reaction: ATP = 3',5'-cyclic AMP + diphosphate

Thermal stability:
- -25 °C (5 days); Escherichia coli, Glutamicibacter nicotianae [Janecek 1980]
- -40 °C (more than 5 days); Escherichia coli, Glutamicibacter nicotianae [Janecek 1980]
- -80 °C (1 month); Bos taurus [Moos Jr. 1996]
- 2-4 °C; Rattus norvegicus [Kornblihtt 1981]
- 28 °C (plasma membrane isolated from glutamate/malate grown cells, no loss of activity after 10 min, plasma membrane isolated from lactic acid grown cells, little inactivation after 10 min); Euglena gracilis [Jasso-Chavez 2002]
- 33 °C (membrane bound form solubilized with Lubrol-PX); Rattus norvegicus [Stengel 1979]
- 37 °C; Rattus norvegicus [Stengel 1979]
- 4 °C (1 week); Bos taurus [Moos Jr. 1996]
- 40 °C (plasma membrane isolated from glutamate/malate grown cells, complete loss of activity after 3 min, plasma membrane isolated from lactic acid grown cells, complete inactivation after 4.5 min); Euglena gracilis [Jasso-Chavez 2002]
- 45 °C (up to); Bos taurus, Glutamicibacter nicotianae [Asbury 1978, Takai 1974]
- 46 °C (melting temperature); Turneriella parva [Penzkofer 2015]
- 60 °C (influence of Ca2+); Bordetella pertussis [Masure 1988]

Stability:
- calmodulin stablizes CyaA; Bordetella pertussis [Lawrence 2002]
- iodination, inactivation of free enzyme, enzyme-calmodulin complex stable 2 months; Bordetella pertussis [Kessin 1986]
- stabilized by ATP or at -20°C as an ammonium sulfate precipitate or in 50% glycerol; Escherichia coli [Yang 1983]

Storage:
- -18°C, membrane preparation, lyophilized, 1 week, 50% activity; Cavia porcellus, Oryctolagus cuniculus [Drummond 1974]
- -20°C (NH4)2SO4 precipitate, 50% glycerol, 5 mM ATP, 3 months; Escherichia coli [Yang 1983]
- -20°C, 150 mM imidazole, and 2 mM MgCl2, 20% glycerol; Mycobacterium tuberculosis [Abdel Motaal 2006]
- -20°C, 3 weeks; Phycomyces blakesleeanus [Cohen 1980]
- -20°C, 50 mM Tris-HCl buffer, pH 8.5, 2 mM MgCl2, 10 mM NaCl, 35% glycerol; Anabaena sp. [Linder 2007]
- -20°C, 8 M urea, no loss of activity; Bordetella pertussis [Lawrence 2002]
- -80°C, 12 months; Bos taurus [Yeager 1985]
- -80°C, 50 mM Tris-HCl, pH 8, 6 mM MgCl2, 0.1% Triton X-100, several weeks; Bordetella pertussis [Kessin 1986]
- -80°C, TrisHCl buffer, pH 8.3, KCl, dithiothreitol, several weeks; Glutamicibacter nicotianae [Takai 1974]
- liquid N2, several months; Escherichia coli, Glutamicibacter nicotianae [Tao 1974]

Crystal structure:
- 2.8 A and 2.9 A resolutions, crystal structures of the complex between stimulatory G protein alpha subunits guanosine 5'-(gamma-thio)triphosphate and the catalytic C1 and C2 domains from type V and type II adenylate cyclase, bound to forskolin and either 2'(3')-O-(N-methylanthraniloyl)-guanosine 5' triphosphate Mg2+ or 2'(3')-O-(N-methylanthraniloyl)-guanosine 5' triphosphate Mn2+; Mammalia [Mou 2005]
- 3.2 A resolution; Bacillus anthracis [Guo 2004]
- 3.3 A resolution active form of the catalytic domain Rv1264, 2.3 A resolution inhibited form; Mycobacterium tuberculosis [Tews 2005]
- at 1.9 A resolution, crystals belong to space group P212121, eight highly conserved ionic residues, E10, E12, K14, R63, K76, K111, D126, and E136 lie in the barrel core and form the likely binding sites for substrate and divalent cations. A phosphate ion bound to R63, K76, K111, and R113 near the center of the conserved cluster. AC-IV active site is relatively enriched in glutamate and features an ExE motif as its most conserved element; Yersinia pestis [Gallagher 2006]
- by the hanging-drop, vapour-diffusion method at 18°C, to 1.6 A resolution, crystal structure of the histidine-tagged auto-inhibitory domain Rv1264N shows the protein in a tight, disk-shaped dimer, formed around a helical bundle, and involving a protein chain crossover; Mycobacterium tuberculosis [Findeisen 2007]
- by vapour diffusion-hanging drop method, amino-terminal His-tagged construct, from which the tag was removed by thrombin, crystallized in a triclinic form diffracting to 1.9 A resolution, with one dimer per asymmetric unit and unit-cell parameters a = 33.5, b = 35.5, c = 71.8 A, alpha = 88.7, beta = 82.5, gamma = 65.5°. Non-His tagged native construct crystallized in space group P212121 with unit-cell parameters a = 56.8, b = 118.6, c = 144.5 A, to 2.9 A resolution and probably having two dimers per asymmetric unit; Yersinia pestis [Smith 2006]
- complex with 2-hydroxyestradiol and alpha/beta-methylene-ATP, 20-3 A resolution; Arthrospira platensis [Steegborn 2005]
- crystal structure analysis; Arthrospira platensis [Schlicker 2008]
- crystal structure of native soluble AC and of soluble AC in complex with the competitiv substrate analogs beta-L-2',3'-dideoxyadenosine 5'-triphiosphate and adenosine 5'-(alpha-thio)-triphosphate at 2.8-3.0 A; Rattus norvegicus [Tesmer 1999]
- crystal structure of the cyclase domain of Rv1900c in the absence and presence of an ATP analogue, active form contains the metal and the nucleotide only at one of the two active sites, two active sites, though exactly identical in sequence, are structurally distinct; Mycobacterium tuberculosis [Shenoy 2006]
- crystal structure of the ligand-bound adenylyl cyclase (resulting from the point mutations E497K/C566D) domain at 2.25 A reveals the mechanistic basis for the change from cGMP to cAMP production; Catenaria anguillulae [Scheib 2018]
- crystal structure of the tandem GAF domains of CyaB2 shows an antiparallel dimer, in which GAFA of one monomer binds to GAFB of the other and vice versa; Nostoc sp. PCC 7120 = FACHB-418 [Linder 2006]
- crystal structures of catalytic domains VC1-IIC2 bound to 2'(3')-O-(N-methylanthraniloyl)-GTP, 2'(3')-O-(N-methylanthraniloyl)-ATP, and 2',3'-(2,4,6-trinitrophenyl)-ATP, at 2.9 to 3.3 A resolution, inhibitors reside in the same binding pocket in the VC1-IIC2 protein complex, but there are substantial differences in interactions of base, fluorophore, and polyphosphate chain of the inhibitors with mAC; Rattus norvegicus, Canis lupus familiaris [Mou 2006]
- crystal structures of Rv1264 holoenzyme in the active and inhibited states, N-terminal domain is alpha-helical and forms a tight platform-like dimer. In the crystal structure of the Rv1900c CHD the residue is not in contact with the ribose moiety of the ATP-analogue alpha,beta-methylene-ATP; Mycobacterium tuberculosis [Linder 2006]
- crystallized in complex with substrate and Ca2+ or Mg2+; Homo sapiens [Mou 2009]
- crystallographic analysis of PAC in the fully activated state and comparison of the isomorphous light- and dark-state structures. The active site undergoes minimal changes upon light exposure, while enzyme activity may increase up to 50fold; Oscillatoria acuminata [Ohki 2017]
- dark state crystal structure and structures of illuminated enzyme; Beggiatoa sp. PS [Lindner 2017]
- fusion between Deinococcus radiodurans bacteriophytochrome linked to Synechocystis sp. guanylate/adenylate cyclase, to 2.35 A resolution. Light-induced conformational changes in the phytochrome destabilize the coiled-coil sensor-effector linker, which releases the cyclase regulatory element from an inhibited conformation, increasing cyclase activity of the artificial system; Synechocystis sp. PCC 6803 [Etzl 2018]
- hanging drop vapor diffusion method, using 100 mM sodium acetate (pH 4.8), 200 mM trisodium-citrate, 18% (w/v) PEG 4000, 20% (v/v) glycerol; Homo sapiens [Kleinboelting 2014]
- hanging drop vapor diffusion, 0.001 ml protein solution containing 4 mg/ml GRESAG4.1 in 5 mM Tris-HCl, pH 8.0 is mixed with either 1.8-1.9 M ammonium sulfate, pH 6.5 and pH 7.75 or 1.2 M sodium citrate at pH 5.4, crystals diffract to 1.9-2.1 A resolution; Trypanosoma brucei [Bieger 2000]
- homology modeling and comparative electrostatic analysis of the catalytic domains of all nine transmembrane adenylate cyclase isoforms providing support for the positioning of the binding site of the inhibitory protein Gialpha at a pseudo-symmetric position to the stimulatory Gsalpha binding site, a structural interpretation of the Gbetacamma interaction with adenylae cyclases 2, 4, and 7 and a new binding site for RGS2; Mus musculus [Tong 2016]
- in complex with inhibitor bithionol. The inhibitor binds to the isoform Adcy10-specific, allosteric binding site for the physiological activator bicarbonate. Inhibition follows an allosteric mechanism, the compound induces rearrangements of substrate binding residues and of Arg176, a trigger between the active site and allosteric site; Homo sapiens [Kleinboelting 2016]
- mutant enzyme D55K; Yersinia pestis [Gallagher 2011]
- Rv1264 crystallized at neutral and acidic pH, CHD activity regulated by dramatic conformational changes; Mycobacterium tuberculosis [Sinha 2007]
- Rv1625c mutant K296E/F363R/D365C, significant interfacial clashes which preclude dimerization; Mycobacterium tuberculosis [Shenoy 2006]
- to 1.8 and 2.9 A resolution. Enzyme uses a flavin chromophore within a blue light using flavin (BLUF) domain. A central coiled coil transmits changes from the light-sensing domains to the active sites with minimal structural rearrangement; Oscillatoria acuminata [Ohki 2016]
- triple mutant K296E/F363R/D365C, 2.65 A resolution; Mycobacterium tuberculosis [Ketkar 2006]
- using 0.1 M 4-morpholineethanesulfonic acid (pH 6.5) and 12% (w/v) polyethylene glycol 20000; Pseudomonas aeruginosa [Topal 2012]
- VC1-IIC2 heterodimer in complex with ATP analogs; Rattus norvegicus, Canis lupus familiaris [Sinha 2007]

Cloning:
- AC5, RT-PCR expression analysis; Mus musculus [Kim 2008]
- AC9; Mus musculus [Antoni 2006]
- ACV expressed in Sf9 cells; Canis lupus familiaris [Gao 2007]
- ACV fused with a GST tag and expressed in Escherichia coli, wild-type and mutant ACVIdeltaN enzymes expressed in Sf9 cells, COS-7 cells overexpressing ACVI, binding domain vector pGBKT7 together with pGADT7-beta1 or the activating vector pGADT7 together with pGBKT7-N-terminal region of ACV or ACVI co-transformed into AH109 cells; Homo sapiens [Gao 2007]
- catalytic domain and the holoenzyme expressed in Escherichia coli BL21(DE3)[pREP4] as soluble proteins; Mycobacterium tuberculosis [Abdel Motaal 2006]
- chimeras inserted into the mammalian expression vector pCMV-SK, wild-type and chimeric mutants expressed in HEK-293 cells; Homo sapiens, Rattus norvegicus [Yoshimura 2006]
- class I AC gene, overexpression of wild-type and mutant catalytic domain, residues 2-446, i.e. Cya2-446, in strain BL21(DE3); Escherichia coli [Linder 2008]
- cloned into pET15b vector, recombinant plasmid isolated from Escherichia coli NovaBlue cells and introduced into Escherichia coli BL21(DE3) cells for protein expression; Yersinia pestis [Smith 2006]
- cloning of AC7 cDNA from HEL cells; Homo sapiens [Jiang 2008]
- cloning of cDNA; Tetrahymena pyriformis [Weber 2003]
- cloning of cDNA, expression in Sf9 cells, HEK293 and Xenopus laevis oocytes fails; Paramecium tetraurelia [Weber 2003]
- cloning of cDNA, expression of synthetic AC gene PfAC526-884 in Sf9 cells; Plasmodium falciparum [Weber 2003]
- construction of a pcAmac3-HA expression vector, heterologous expression in flp-In-293 cells; Apis mellifera [Wachten 2006]
- constructs expressed in Escherichia coli BL21(DE3)-[pRep4]; Anabaena sp. [Linder 2007]
- Escherichia coli BL21 (DE3) transformed with pET11D-AC5N1-215, AC5-myc and HA-Ric8a expressed in HEK-293T cells; Rattus norvegicus [Wang 2007]
- expressed in C6 glioma cells; Homo sapiens [Clark 2008]
- expressed in COS-7 cells; Mus musculus [Mann 2009]
- expressed in Escherichia coli BL21(DE3) cells; Yersinia pestis [Gallagher 2011]
- expressed in Escherichia coli BL21(DE3)(pRep4) cells; Mycobacterium tuberculosis [Guo 2009]
- expressed in Escherichia coli BLR and KRX cells; Bordetella pertussis [Selwa 2014]
- expressed in Escherichia coli in Hi5 cells; Homo sapiens [Kleinboelting 2014]
- expressed in Escherichia coli SG13009[pREP4] andM15[pREP4] cells; Pseudomonas aeruginosa [Topal 2012]
- expressed in Escherichia coli strains BL21 (DE3) and BTH101, in Xenopus laevis oocytes, rat hippocampal pyramidal cells, and in the Drosophila melanogaster central nervous system; Beggiatoa sp. [Stierl 2011]
- expressed in Escherichia coli Top10 cells; Plasmodium falciparum [Salazar 2012]
- expressed in mpkCCDc14 cells; Rattus norvegicus [Hallows 2009]
- expressed in Sf9 cells; Bos taurus [Diel 2008]
- expressed in Sf9 insect cells; Mus musculus, Homo sapiens, Bordetella pertussis, Oryctolagus cuniculus [Goettle 2009, Suryanarayana 2009, Geduhn 2011, Erdorf 2011]
- expression analysis of isozymes ACI-ACIX in wild-type and hypoxic retinas by real time PCR, overview; Mus musculus [Ristori 2008]
- expression in Escherichia coli; Aeromonas hydrophila, Trypanosoma brucei, Mycobacterium tuberculosis, Bordetella pertussis, Bacillus anthracis, Mycobacterium avium, Synechocystis sp. PCC 6803, Synechocystis sp., Pseudomonas aeruginosa, Beggiatoa sp. PS, Turneriella parva, Oscillatoria acuminata [Sismeiro 1998, Bieger 2000, Reddy 2001, Lawrence 2002, Gupta 2006, Shenoy 2005, Masuda 2004, Masuda 2005, Guo 2004, Ketkar 2006, Yahr 1998, Linder 2006, Lindner 2017, Penzkofer 2015, Ohki 2016]
- expression in Escherichia coli and in adenylyl cyclase deficient HC-1 cells; Mammalia [Dessauer 1996]
- expression in HEK 293 cells; Mus musculus, Mammalia, Bos taurus, Drosophila melanogaster [Watson 1994, Wei 1996, Yoshimura 1992, Tang 1991, Iourgenko 1997]
- expression in human embryonic kidney, i.e. HEK-293, cells; Mus musculus [Baker 1999]
- expression in Saccharomyces cerevisiae; Trypanosoma cruzi [D'Angelo 2002]
- expression in Sf9 cells; Rattus norvegicus, Bos taurus, Mus musculus, Homo sapiens [Feinstein 1991, Tang 1991, Premont 1996, Gille 2005, Chen-Goodspeed 2005]
- expression of C-terminal cytoplasmic domain of type II adenylyl cyclase in Escherichia coli; Rattus norvegicus [Hatley 2001]
- expression of C-terminal domain as GST-fusion protein in Escherichia coli; Arthrospira platensis [Kasahara 2001]
- expression of cyaB1-1-859 AC holoenzyme and catalytic domain cyaB1-595-859 in Escherichia coli; Anabaena sp. [Kanacher 2002]
- expression of cytosolic catalytic domain in Escherichia coli; Mycobacterium tuberculosis [Shenoy 2003]
- expression of cytosolic domain of type V adenylyl cyclase in Escherichia coli; Canis lupus familiaris [Hatley 2001]
- expression of different recombinant forms of adenylate cyclase toxin, insertion mutant CyaA, fully functional CyaA, CyaA* lacking adenylate cyclase enzymatic activity CyaA*, and non-acylated forms of the two latter toxins, proCyaA and proCyaA*; Bordetella pertussis [Cheung 2009]
- expression of fluorescent EGFP-tagged isozyme AC5, and of the fluorescence-tagged chimeric mutant dimer of AC2/AC5 in HEK-293-F cells, subcellular distribution, overview; Mus musculus [Baragli 2008]
- expression of fluorescent Luc-tagged isozyme AC2, and of the fluorescence-tagged chimeric mutant dimer of AC2/AC5 in HEK-293-F cells, subcellular distribution, overview; Mus musculus [Baragli 2008]
- expression of full length and C-terminal truncated sAC in HEK293 cells; Rattus norvegicus [Buck 1999]
- expression of full length and truncated sAC in HEK293 cells; Mus musculus, Rattus norvegicus [Jaiswal 2001]
- expression of GST-sAC fusion protein in SF9 cells; Homo sapiens [Litvin 2003]
- expression of His-tagged truncated cyclase domain in Escherichia coli C41. The mutant enzyme E497K/C566D is expressed the N-terminal YFP-tagged constructs in oocytes; Catenaria anguillulae [Scheib 2018]
- expression of isoenzymes ACI-ACVIII in COS cells; Homo sapiens [Rhee 2000]

References:
[Kessin 1986] Kessin, R.H.; Franke, J. Secreted adenylate cyclase of Bordetella pertussis: calmodulin requirements and partial purification of two forms (1986), J. Bacteriol., 166, 290-296.
[Yeager 1985] Yeager, R.E.; Heideman, W.; Rosenberg, G.B.; Storm, D.R. Purification of the calmodulin-sensitive adenylate cyclase from bovine cerebral cortex (1985), Biochemistry, 24, 3776-3783.
[Yang 1983] Yang, J.K.; Epstein, W. Purification and characterization of adenylate cyclase from Escherichia coli K12 (1983), J. Biol. Chem., 258, 3750-3758.
[Kornblihtt 1981] Kornblihtt, A.R.; Flawia, M.M.; Torres, H.N. Manganese ion dependent adenylate cyclase activity in rat testes: purification and properties (1981), Biochemistry, 20, 1262-1267.
[Janecek 1980] Janecek, J.; Naprstek, J.; Dobrova, Z.; Jiresova, M.; Spizek, J. Characterization of adenylate cyclase from Escherichia coli (1980), Folia Microbiol. (Praha), 25, 361-368.
[Cohen 1980] Cohen, R.J.; Ness, J.L.; Whiddon, S.M. Adenylate cyclase from Phycomyces sporangiophore (1980), Phytochemistry, 19, 1913-1918.
[Dessauer 1996] Dessauer, C.W.; Gilman, A.G. Purification and characterization of a soluble form of mammalian adenylyl cyclase (1996), J. Biol. Chem., 271, 16967-16974.
[Stengel 1979] Stengel, D.; Hanoune, J. Solubilization and physical characterization of the adenylate cyclase from rat-liver plasma membranes (1979), Eur. J. Biochem., 102, 21-34.
[Asbury 1978] Asbury, R.F.; Cook, G.H.; Wolff, J. Soluble adenylate cyclase from thyroid membranes (1978), J. Biol. Chem., 253, 5286-5292.
[Tao 1974] Tao, M. Preparation and properties of adenylate cyclase from Escherichia coli (1974), Methods Enzymol., 38C, 155-160.
[Drummond 1974] Drummond, G.I.; Severson, D.L. Preparation and characterization of adenylate cyclase from heart and skeletal muscle (1974), Methods Enzymol., 38C, 143-149.
[Takai 1974] Takai, K.; Kurashina, Y.; Suzuki-Hori, C.; Okamoto, H.; Hayaishi, O. Adenylate cyclase from Brevibacterium liquefaciens. I. Purification, crystallization, and some properties (1974), J. Biol. Chem., 249, 1965-1972.
[Watson 1994] Watson, P.A.; Krupinski, J.; Kempinski, A.M.; Frankenfeld, C.D. Molecular cloning and characterization of the type VII isoform of mammalian adenylyl cyclase expressed widely in mouse tissues and in S49 mouse lymphoma cells (1994), J. Biol. Chem., 269, 28893-28898.
[Wei 1996] Wei, J.; Wayman, G.; Storm, D.R. Phosphorylation and inhibition of type III adenylyl cyclase by calmodulin-dependent protein kinase II in vivo (1996), J. Biol. Chem., 271, 24231-24235.
[Yoshimura 1992] Yoshimura, M.; Cooper, D.M.F. Cloning and expression of a Ca(2+)-inhibitable adenylyl cyclase from NCB-20 cells (1992), Proc. Natl. Acad. Sci. USA, 89, 6716-6720.
[Feinstein 1991] Feinstein, P.G.; Schrader, K.A.; Bakalyar, H.A.; Tang, W-J.; Krupinski, J.; Gilman, A.G.; Reed, R.R. Molecular cloning and characterization of a Ca2+/calmodulin-insensitive adenylyl cyclase from rat brain (1991), Proc. Natl. Acad. Sci. USA, 88, 10173-10177.
[Tang 1991] Tang, W.J.; Krupinski, J.; Gilman, A.G. Expression and characterization of calmodulin-activated (type I) adenylylcyclase (1991), J. Biol. Chem., 266, 8595-8603.
[Iourgenko 1997] Iourgenko, V.; Kliot, B.; Cann, M.J.; Levin, L.R. Cloning and characterization of a Drosophila adenylyl cyclase homologous to mammalian type IX (1997), FEBS Lett., 413, 104-108.
[Sismeiro 1998] Sismeiro, O.; Trotot, P.; Bibille, F.; Vivares, C.; Danchin, A. Aeromonas hydrophila adenylyl cyclase 2: a new class of adenylyl cyclases with thermophilic properties and sequence similarities to proteins from hyperthermophilic archaebacteria (1998), J. Bacteriol., 180, 3339-3344.
[Premont 1996] Premont, R.T.; Matsuoka, I.; Mattei, M.G.; Pouille, Y.; Defer, N.; Hanoune, J. Identification and characterization of a widely expressed form of adenylyl cyclase (1996), J. Biol. Chem., 271, 13900-13907.
[Masure 1988] Masure, H.R.; Oldenburg, D.J.; Donovan, M.G.; Shattuck, R.L.; Storm, D.R. The interaction of Ca2+ with the calmodulin-sensitive adenylate cyclase from Bordetella pertussis (1988), J. Biol. Chem., 263, 6933-6940.
[Moos Jr. 1996] Moos Jr., M.; Morris, D.I.; Robbins, J.; Appel, L.; Seamon, K.B. Purification of bovine brain adenylyl cyclase with a novel derivative of forskolin: evidence for a high specific activity form of the enzyme (1996), Prep. Biochem. Biotechnol., 26, 155-167.
[Bieger 2000] Bieger, B.; Essen, L.O. Crystallization and preliminary X-ray analysis of the catalytic domain of the adenylate cyclase GRESAG4.1 from Trypanosoma brucei (2000), Acta Crystallogr. Sect. D, 56, 359-362.
[Jasso-Chavez 2002] Jasso-Chavez, R.; Vega-Segura, A.; El-Hafidi, M.; Moreno-Sanchez, R.; Torres-Marquez, M.E. Kinetic and thermodynamic characterization of adenylyl cyclase from Euglena gracilis (2002), Arch. Biochem. Biophys., 404, 48-54.
[Weber 2003] Weber, J.H.; Vishnyakov, A.; Hambach, K.; Schultz, A.; Schultz, J.E.; Linder, J.U. Adenylyl cyclases from Plasmodium, Paramecium and Tetrahymena are novel ion channel/enzyme fusion proteins (2003), Cell. Signal., 16, 115-125.
[Kanacher 2002] Kanacher, T.; Schultz, A.; Linder, J.U.; Schultz, J.E. A GAF-domain-regulated adenylyl cyclase from Anabaena is a self-activating cAMP switch (2002), EMBO J., 21, 3672-3680.
[Shenoy 2003] Shenoy, A.R.; Srinivasan, N.; Subramaniam, M.; Visweswariah, S.S. Mutational analysis of the Mycobacterium tuberculosis Rv1625c adenylyl cyclase: residues that confer nucleotide specificity contribute to dimerization (2003), FEBS Lett., 545, 253-259.
[Kasahara 2001] Kasahara, M.; Unno, T.; Yashiro, K.; Ohmori, M. CyaG, a novel cyanobacterial adenylyl cyclase and a possible ancestor of mammalian guanylyl cyclases (2001), J. Biol. Chem., 276, 10564-10569.
[Jaiswal 2001] Jaiswal, B.S.; Conti, M. Identification and functional analysis of splice variants of the germ cell soluble adenylyl cyclase (2001), J. Biol. Chem., 276, 31698-31708.
[Reddy 2001] Reddy, S.K.; Kamireddi, M.; Dhanireddy, K.; Young, L.; Davis, A.; Reddy, P.T. Eukaryotic-like adenylyl cyclases in Mycobacterium tuberculosis H37Rv: cloning and characterization (2001), J. Biol. Chem., 276, 35141-35149.
[Lawrence 2002] Lawrence, A.J.; Coote, J.G.; Kazi, Y.F.; Lawrence, P.D.; MacDonald-Fyall, J.; Orr, B.M.; Parton, R.; Riehle, M.; Sinclair, J.; Young, J.; Price, N.C. A direct pyrophosphatase-coupled assay provides new insights into the activation of the secreted adenylate cyclase from Bordetella pertussis by calmodulin (2002), J. Biol. Chem., 277, 22289-22296.
[D'Angelo 2002] D'Angelo, M.A.; Montagna, A.E.; Sanguineti, S.; Torres, H.N.; Flawia, M.M. A Novel Calcium-stimulated Adenylyl Cyclase from Trypanosoma cruzi, Which Interacts with the Structural Flagellar Protein Paraflagellar Rod (2002), J. Biol. Chem., 277, 35025-35034.
[Litvin 2003] Litvin, T.N.; Kamenetsky, M.; Zarifyan, A.; Buck, J.; Levin, L.R. Kinetic Properties of "Soluble" Adenylyl Cyclase. Synergism between calcium and bicarbonate (2003), J. Biol. Chem., 278, 15922-15926.
[Baker 1999] Baker, L.P.; Nielsen, M.D.; Impey, S.; Hacker, B.M.; Poser, S.W.; Chan, M.Y.M.; Storm, D.R. Regulation and immunohistochemical localization of bg-stimulated adenylyl cyclases in mouse hippocampus (1999), J. Neurosci., 19, 180-192.
[Hatley 2001] Hatley, M.E.; Gilman, A.G.; Sunahara, R.K. Expression, purification, and assay of cytosolic (catalytic) domains of membrane-bound mammalian adenylyl cyclases (2001), Methods Enzymol., 345, 127-140.
[Rhee 2000] Rhee, M.H.; Nevo, I.; Avidor-Reiss, T.; Levy, R.; Vogel, Z. Differential superactivation of adenylyl cyclase isozymes after chronic activation of the CB1 cannabinoid receptor (2000), Mol. Pharmacol., 57, 746-752.
[Buck 1999] Buck, J.; Sinclair, M.L.; Schapal, L.; Cann, M.J.; Levin, L.R. Cytosolic adenylyl cyclase defines a unique signaling molecule in mammals (1999), Proc. Natl. Acad. Sci. USA, 96, 79-84.
[Tesmer 1999] Tesmer, J.J.G.; Sunahara, R.K.; Johnson, R.A.; Gosselin, G.; Gilman, A.G.; Sprang, S.R. Two-metal-ion catalysis in adenylyl cyclase (1999), Science, 285, 756-760.
[Gupta 2006] Gupta, M.; Alam, S.; Bhatnagar, R. Kinetic characterization and ligand binding studies of His351 mutants of Bacillus anthracis adenylate cyclase (2006), Arch. Biochem. Biophys., 446, 28-34.
[Gille 2005] Gille, A.; Guo, J.; Mou, T.C.; Doughty, M.B.; Lushington, G.H.; Seifert, R. Differential interactions of G-proteins and adenylyl cyclase with nucleoside 5'-triphosphates, nucleoside 5'-[g-thio]triphosphates and nucleoside 5'-[b,g-imido]triphosphates (2005), Biochem. Pharmacol., 71, 89-97.
[Shenoy 2005] Shenoy, A.R.; Srinivas, A.; Mahalingam, M.; Visweswariah, S.S. An adenylyl cyclase pseudogene in Mycobacterium tuberculosis has a functional ortholog in Mycobacterium avium (2005), Biochimie, 87, 557-563.
[Masuda 2004] Masuda, S.; Ono, T.a. Biochemical characterization of the major adenylyl cyclase, Cya1, in the cyanobacterium Synechocystis sp. PCC 6803 (2004), FEBS Lett., 577, 255-258.
[Masuda 2005] Masuda, S.; Ono, T.a. Adenylyl cyclase activity of Cya1 from the cyanobacterium Synechocystis sp. strain PCC 6803 is inhibited by bicarbonate (2005), J. Bacteriol., 187, 5032-5035.
[Guo 2004] Guo, Q.; Shen, Y.; Zhukovskaya, N.L.; Florian, J.; Tang, W.J. Structural and Kinetic Analyses of the Interaction of Anthrax Adenylyl Cyclase Toxin with Reaction Products cAMP and Pyrophosphate (2004), J. Biol. Chem., 279, 29427-29435.
[Chen-Goodspeed 2005] Chen-Goodspeed, M.; Lukan, A.N.; Dessauer, C.W. Modeling of Gas and Gai Regulation of Human Type V and VI Adenylyl Cyclase (2005), J. Biol. Chem., 280, 1808-1816.
[Steegborn 2005] Steegborn, C.; Litvin, T.N.; Hess, K.C.; Capper, A.B.; Taussig, R.; Buck, J.; Levin, L.R.; Wu, H. A novel mechanism for adenylyl cyclase inhibition from the crystal structure of its complex with catechol estrogen (2005), J. Biol. Chem., 280, 31754-31759.
[Mou 2005] Mou, T.C.; Gille, A.; Fancy, D.A.; Seifert, R.; Sprang, S.R. Structural basis for the inhibition of mammalian membrane adenylyl cyclase by 2 '(3')-O-(N-methylanthraniloyl)-guanosine 5 '-triphosphate (2005), J. Biol. Chem., 280, 7253-7261.
[Ketkar 2006] Ketkar, A.D.; Shenoy, A.R.; Ramagopal, U.A.; Visweswariah, S.S.; Suguna, K. A Structural Basis for the Role of Nucleotide Specifying Residues in Regulating the Oligomerization of the Rv1625c Adenylyl Cyclase from M. tuberculosis (2006), J. Mol. Biol., 356, 904-916.
[Yahr 1998] Yahr, T.L.; Vallis, A.J.; Hancock, M.K.; Barbieri, J.T.; Frank, D.W. ExoY, an adenylate cyclase secreted by the Pseudomonas aeruginosa type III system (1998), Proc. Natl. Acad. Sci. USA, 95, 13899-13904.
[Tews 2005] Tews, I.; Findeisen, F.; Sinning, I.; Schultz, A.; Schultz, J.E.; Linder, J.U. The Structure of a pH-Sensing Mycobacterial Adenylyl Cyclase Holoenzyme (2005), Science, 308, 1020-1023.
[Smith 2006] Smith, N.; Kim, S.K.; Reddy, P.T.; Gallagher, D.T. Crystallization of the class IV adenylyl cyclase from Yersinia pestis (2006), Acta Crystallogr. Sect. F, 62, 200-204.
[Yoshimura 2006] Yoshimura, M.; Pearson, S.; Kadota, Y.; Gonzalez, C.E. Identification of ethanol responsive domains of adenylyl cyclase (2006), Alcohol. Clin. Exp. Res., 30, 1824-1832.
[Wang 2007] Wang, S.C.; Lai, H.L.; Chiu, Y.T.; Ou, R.; Huang, C.L.; Chern, Y. Regulation of type V adenylate cyclase by Ric8a, a guanine nucleotide exchange factor (2007), Biochem. J., 406, 383-388.
[Diel 2008] Diel, S.; Beyermann, M.; Navarro Llorens, J.M.; Wittig, B.; Kleuss, C. Two Interaction Sites on Mammalian Adenylyl Cyclase Type I and II: modulation by calmodulin and Gbetagamma (2008), Biochem. J., 411, 449-456.
[Linder 2006] Linder, J.U. Class III adenylyl cyclases: molecular mechanisms of catalysis and regulation (2006), Cell. Mol. Life Sci., 63, 1736-1751.
[Abdel Motaal 2006] Abdel Motaal, A.; Tews, I.; Schultz, J.E.; Linder, J.U. Fatty acid regulation of adenylyl cyclase Rv2212 from Mycobacterium tuberculosis H37Rv (2006), FEBS J., 273, 4219-4228.
[Linder 2007] Linder, J.U.; Bruder, S.; Schultz, A.; Schultz, J.E. Changes in purine specificity in tandem GAF chimeras from cyanobacterial cyaB1 adenylate cyclase and rat phosphodiesterase 2 (2007), FEBS J., 274, 1514-1523.
[Shenoy 2006] Shenoy, A.R.; Visweswariah, S.S. Mycobacterial adenylyl cyclases: biochemical diversity and structural plasticity (2006), FEBS Lett., 580, 3344-3352.
[Gao 2007] Gao, X.; Sadana, R.; Dessauer, C.W.; Patel, T.B. Conditional stimulation of type V and VI adenylyl cyclases by G protein betagamma subunits (2007), J. Biol. Chem., 282, 294-302.
[Gallagher 2006] Gallagher, D.T.; Smith, N.N.; Kim, S.K.; Heroux, A.; Robinson, H.; Reddy, P.T. Structure of the class IV adenylyl cyclase reveals a novel fold (2006), J. Mol. Biol., 362, 114-122.
[Findeisen 2007] Findeisen, F.; Linder, J.U.; Schultz, A.; Schultz, J.E.; Bruegger, B.; Wieland, F.; Sinning, I.; Tews, I. The structure of the regulatory domain of the adenylyl cyclase Rv1264 from Mycobacterium tuberculosis with bound oleic acid (2007), J. Mol. Biol., 369, 1282-1295.
[Wachten 2006] Wachten, S.; Schlenstedt, J.; Gauss, R.; Baumann, A. Molecular identification and functional characterization of an adenylyl cyclase from the honeybee (2006), J. Neurochem., 96, 1580-1590.
[Mou 2006] Mou, T.C.; Gille, A.; Suryanarayana, S.; Richter, M.; Seifert, R.; Sprang, S.R. Broad specificity of mammalian adenylyl cyclase for interaction with 2,3-substituted purine- and pyrimidine nucleotide inhibitors (2006), Mol. Pharmacol., 70, 878-886.
[Antoni 2006] Antoni, F.A.; Wiegand, U.K.; Black, J.; Simpson, J. Cellular localisation of adenylyl cyclase: a post-genome perspective (2006), Neurochem. Res., 31, 287-295.
[Sinha 2007] Sinha, S.C.; Sprang, S.R. Structure, mechanism, regulation and evolution of class III nucleotidyl cyclases (2007), Rev. Physiol. Biochem. Pharmacol., 157, 105-140.
[Linder 2008] Linder, J.U. Structure-function relationships in Escherichia coli adenylate cyclase (2008), Biochem. J., 415, 449-454.
[Baragli 2008] Baragli, A.; Grieco, M.L.; Trieu, P.; Villeneuve, L.R.; Hebert, T.E. Heterodimers of adenylyl cyclases 2 and 5 show enhanced functional responses in the presence of Galpha s (2008), Cell. Signal., 20, 480-492.
[Jiang 2008] Jiang, L.I.; Collins, J.; Davis, R.; Fraser, I.D.; Sternweis, P.C. Regulation of cAMP responses by the G12/13 pathway converges on adenylyl cyclase VII (2008), J. Biol. Chem., 283, 23429-23439.
[Hallows 2009] Hallows, K.R.; Wang, H.; Edinger, R.S.; Butterworth, M.B.; Oyster, N.M.; Li, H.; Buck, J.; Levin, L.R.; Johnson, J.P.; Pastor-Soler, N.M. Regulation of epithelial Na+ transport by soluble adenylyl cyclase in kidney collecting duct cells (2009), J. Biol. Chem., 284, 5774-5783.
[Schlicker 2008] Schlicker, C.; Rauch, A.; Hess, K.C.; Kachholz, B.; Levin, L.R.; Buck, J.; Steegborn, C. Structure-based development of novel adenylyl cyclase inhibitors (2008), J. Med. Chem., 51, 4456-4464.
[Kim 2008] Kim, K.S.; Lee, K.W.; Baek, I.S.; Lim, C.M.; Krishnan, V.; Lee, J.K.; Nestler, E.J.; Han, P.L. Adenylyl cyclase-5 activity in the nucleus accumbens regulates anxiety-related behavior (2008), J. Neurochem., 107, 105-115.
[Cheung 2009] Cheung, G.Y.; Kelly, S.M.; Jess, T.J.; Prior, S.; Price, N.C.; Parton, R.; Coote, J.G. Functional and structural studies on different forms of the adenylate cyclase toxin of Bordetella pertussis (2009), Microb. Pathog., 46, 36-42.
[Clark 2008] Clark, M.J.; Linderman, J.J.; Traynor, J.R. Endogenous regulators of G protein signaling differentially modulate full and partial mu-opioid agonists at adenylyl cyclase as predicted by a collision coupling model (2008), Mol. Pharmacol., 73, 1538-1548.
[Ristori 2008] Ristori, C.; Ferretti, M.E.; Pavan, B.; Cervellati, F.; Casini, G.; Catalani, E.; Dal Monte, M.; Biondi, C. Adenylyl cyclase/cAMP system involvement in the antiangiogenic effect of somatostatin in the retina. Results from transgenic mice (2008), Neurochem. Res., 33, 1247-1255.
[Mou 2009] Mou, T.C.; Masada, N.; Cooper, D.M.; Sprang, S.R. Structural basis for inhibition of mammalian adenylyl cyclase by calcium (2009), Biochemistry, 48, 3387-3397.
[Mann 2009] Mann, L.; Heldman, E.; Bersudsky, Y.; Vatner, S.F.; Ishikawa, Y.; Almog, O.; Belmaker, R.H.; Agam, G. Inhibition of specific adenylyl cyclase isoforms by lithium and carbamazepine, but not valproate, may be related to their antidepressant effect (2009), Bipolar. Disord., 11, 885-896.
[Guo 2009] Guo, Y.L.; Mayer, H.; Vollmer, W.; Dittrich, D.; Sander, P.; Schultz, A.; Schultz, J.E. Polyphosphates from Mycobacterium bovis--potent inhibitors of class III adenylate cyclases (2009), FEBS J., 276, 1094-1103.
[Goettle 2009] Goettle, M.; Geduhn, J.; Koenig, B.; Gille, A.; Hoecherl, K.; Seifert, R. Characterization of mouse heart adenylyl cyclase (2009), J. Pharmacol. Exp. Ther., 329, 1156-1165.
[Suryanarayana 2009] Suryanarayana, S.; Goettle, M.; Huebner, M.; Gille, A.; Mou, T.C.; Sprang, S.R.; Richter, M.; Seifert, R. Differential inhibition of various adenylyl cyclase isoforms and soluble guanylyl cyclase by 2,3-O-(2,4,6-trinitrophenyl)-substituted nucleoside 5-triphosphates (2009), J. Pharmacol. Exp. Ther., 330, 687-695.
[Stierl 2011] Stierl, M.; Stumpf, P.; Udwari, D.; Gueta, R.; Hagedorn, R.; Losi, A.; Gaertner, W.; Petereit, L.; Efetova, M.; Schwarzel, M.; Oertner, T.G.; Nagel, G.; Hegemann, P. Light modulation of cellular cAMP by a small bacterial photoactivated adenylyl cyclase, bPAC, of the soil bacterium Beggiatoa (2011), J. Biol. Chem., 286, 1181-1188.
[Gallagher 2011] Gallagher, D.T.; Kim, S.K.; Robinson, H.; Reddy, P.T. Active-site structure of class IV adenylyl cyclase and transphyletic mechanism (2011), J. Mol. Biol., 405, 787-803.
[Geduhn 2011] Geduhn, J.; Dove, S.; Shen, Y.; Tang, W.J.; Koenig, B.; Seifert, R. Bis-halogen-anthraniloyl-substituted nucleoside 5-triphosphates as potent and selective inhibitors of Bordetella pertussis adenylyl cyclase toxin (2011), J. Pharmacol. Exp. Ther., 336, 104-115.
[Erdorf 2011] Erdorf, M.; Seifert, R. Pharmacological characterization of adenylyl cyclase isoforms in rabbit kidney membranes (2011), Naunyn Schmiedebergs Arch. Pharmacol., 383, 357-372.
[Selwa 2014] Selwa, E.; Davi, M.; Chenal, A.; Sotomayor-Perez, A.C.; Ladant, D.; Malliavin, T.E. Allosteric activation of Bordetella pertussis adenylyl cyclase by calmodulin: molecular dynamics and mutagenesis studies (2014), J. Biol. Chem., 289, 21131-21141.
[Topal 2012] Topal, H.; Fulcher, N.B.; Bitterman, J.; Salazar, E.; Buck, J.; Levin, L.R.; Cann, M.J.; Wolfgang, M.C.; Steegborn, C. Crystal structure and regulation mechanisms of the CyaB adenylyl cyclase from the human pathogen Pseudomonas aeruginosa (2012), J. Mol. Biol., 416, 271-286.
[Salazar 2012] Salazar, E.; Bank, E.M.; Ramsey, N.; Hess, K.C.; Deitsch, K.W.; Levin, L.R.; Buck, J. Characterization of Plasmodium falciparum adenylyl cyclase-beta and its role in erythrocytic stage parasites (2012), PLoS ONE, 7, e39769.
[Kleinboelting 2014] Kleinboelting, S.; Diaz, A.; Moniot, S.; van den Heuvel, J.; Weyand, M.; Levin, L.R.; Buck, J.; Steegborn, C. Crystal structures of human soluble adenylyl cyclase reveal mechanisms of catalysis and of its activation through bicarbonate (2014), Proc. Natl. Acad. Sci. USA, 111, 3727-3732.
[Kleinboelting 2016] Kleinboelting, S.; Ramos-Espiritu, L.; Buck, H.; Colis, L.; van den Heuvel, J.; Glickman, J.F.; Levin, L.R.; Buck, J.; Steegborn, C. Bithionol potently inhibits human soluble adenylyl cyclase through binding to the allosteric activator site (2016), J. Biol. Chem., 291, 9776-9784 .
[Etzl 2018] Etzl, S.; Lindner, R.; Nelson, M.D.; Winkler, A. Structure-guided design and functional characterization of an artificial red light-regulated guanylate/adenylate cyclase for optogenetic applications (2018), J. Biol. Chem., 293, 9078-9089 .
[Lindner 2017] Lindner, R.; Hartmann, E.; Tarnawski, M.; Winkler, A.; Frey, D.; Reinstein, J.; Meinhart, A.; Schlichting, I. Photoactivation mechanism of a bacterial light-regulated adenylyl cyclase (2017), J. Mol. Biol., 429, 1336-1351 .
[Penzkofer 2015] Penzkofer, A.; Tanwar, M.; Veetil, S.; Kateriya, S. Photo-dynamics of photoactivated adenylyl cyclase TpPAC from the spirochete bacterium Turneriella parva strain HT (2015), J. Photochem. Photobiol. B, 153, 90-102 .
[Scheib 2018] Scheib, U.; Broser, M.; Constantin, O.M.; Yang, S.; Gao, S.; Mukherjee, S.; Stehfest, K.; Nagel, G.; Gee, C.E.; Hegemann, P5 Rhodopsin-cyclases for photocontrol of cGMP/cAMP and 2.3 A structure of the adenylyl cyclase domain (2018), Nat. Commun., 9, 2046 .
[Ohki 2016] Ohki, M.; Sugiyama, K.; Kawai, F.; Tanaka, H.; Nihei, Y.; Unzai, S.; Takebe, M.; Matsunaga, S.; Adachi, S.; Shibayama, N.; Zhou, Z.; Koyama, R.; Ikegaya, Y.; Takahashi, T.; Tame, J.R.; Iseki, M.; Park, S.Y. Structural insight into photoactivation of an adenylate cyclase from a photosynthetic cyanobacterium (2016), Proc. Natl. Acad. Sci. USA, 113, 6659-6664 .
[Ohki 2017] Ohki, M.; Sato-Tomita, A.; Matsunaga, S.; Iseki, M.; Tame, J.R.H.; Shibayama, N.; Park, S.Y. Molecular mechanism of photoactivation of a light-regulated adenylate cyclase (2017), Proc. Natl. Acad. Sci. USA, 114, 8562-8567 .
[Tong 2016] Tong, R.; Wade, R.; Bruce, N. Comparative electrostatic analysis of adenylyl cyclase for isoform dependent regulation properties (2016), Proteins, 84, 1844-1858 .